Pathway: tetrahydrofolate interconversion
Organism: Haemophilus influenzae (strain PittEE)

Class: One-carbon metabolism

Member: Bifunctional protein FolD, gene folD (CGSHiEE_02020), UniProt A5UAS4, EC 1.5.1.5, 3.5.4.9
  (6R)-5,10-methylene-5,6,7,8-tetrahydrofolate + NADP(+) = (6R)-5,10-methenyltetrahydrofolate + NADPH [RHEA:22812]
  (6R)-5,10-methenyltetrahydrofolate + H2O = (6R)-10-formyltetrahydrofolate + H(+) [RHEA:23700]
  Function: Catalyzes the oxidation of 5,10-methylenetetrahydrofolate to 5,10-methenyltetrahydrofolate and then the hydrolysis of 5,10-methenyltetrahydrofolate to 10-formyltetrahydrofolate.
  Evidence for the pathway: by sequence model
Member: Serine hydroxymethyltransferase, gene glyA (CGSHiEE_07580), UniProt A5UDI4, EC 2.1.2.1
  (6R)-5,10-methylene-5,6,7,8-tetrahydrofolate + glycine + H2O = (6S)-5,6,7,8-tetrahydrofolate + L-serine [RHEA:15481]
  Cofactors: pyridoxal 5'-phosphate
  Location: Cytoplasm
  Function: Catalyzes the reversible interconversion of serine and glycine with tetrahydrofolate (THF) serving as the one-carbon carrier. This reaction serves as the major source of one-carbon groups required for the biosynthesis of purines, thymidylate, methionine, and other important biomolecules. Also exhibits THF-independent aldolase activity toward beta-hydroxyamino acids, producing glycine and aldehydes, via a retro-aldol mechanism.
  Evidence for the pathway: by sequence model
